A biosynthetic gene cluster
Organism: Streptomyces leeuwenhoekii (NCBI taxon 1437453)
Biosynthetic class: ribosomal, RiPP
Locus: KT305743.1
Annotation: completeness unknown, quality questionable.

Genes, in cluster order
- ALT06551.1: putative membrane protein
- cptA (ALT06552.1): precursor peptide
- cptC (ALT06553.1): lasso peptide cyclase. predicted role: biosynthetic; domains Asn_synthase
- cptB1 (ALT06554.1): hypothetical protein. predicted role: biosynthetic, additional; domains Stand_Alone_Lasso_RRE, PF05402
- cptB2 (ALT06555.1): hypothetical protein. predicted role: biosynthetic; domains PF13471
- ALT06556.1: hypothetical protein
- ALT06557.1: hypothetical protein

References: PMID 26402731, doi:10.1021/acs.joc.5b01878

This cluster makes chaxapeptin (MIBiG BGC0001307).

Compounds
- chaxapeptin: bioactivity: cytostatic at 50.0 micromolar, anti-Gram-positive at 30.0 µg/mL, anti-Gram-negative at 50.0 µg/mL, inhibitor at 5.0 micromolar